Possible Homo sapiens genes, matched automatically to the figure's text: PKM

Caption: Overview of major metabolic pathways discussed in the text. Glucose is metabolized in the cytosol via glycolysis, yielding pyruvate which can be converted to lactate (Warburg metabolic or aerobic glycolysis). Alternatively, pyruvate can be further oxidized in the TCA cycle. The pentose phosphate pathway is a glycolytic shunt that produces ribose 5-phosphate and NADPH to support nucleotide synthesis and lipid synthesis. Glucose and glutamine also fuel the hexoamine pathway, which produces UDP-GlcNAC and other amino sugars that are used for the generation of glycoproteins, glycolipids, and proteoglycans. Fatty acids are catabolized via β-oxidation in the mitochondria, yielding Ac-CoA which enters the TCA cycle. Glutamine is metabolized via glutaminolysis to produce α-ketoglutarate. Entry of α-ketoglutarate into the TCA cycle (“anaplerosis”) replenishes the cycle, which may be important in conditions where citrate is diverted to the cytosol for Ac-CoA production and lipogenesis. The TCA cycle is a major metabolic hub that produces cytosolic Ac-CoA (via citrate) for lipogenesis, amino acids, and other key metabolites. In addition, NADH and FADH2 generated by TCA cycle activity fuels ATP generation by oxidative phosphorylation; alternatively, ATP can be produced by aerobic glycolysis (not shown).
Paper: Control of macrophage metabolism and activation by mTOR and Akt signaling. Anthony J. Covarrubias, et al. Semin Immunol. ;27(4):286-296. PMC4682888, Fig 3
Pathway figure: Overview of major metabolic pathways discussed in the text
